# The Cereulide K+ Carrier (Cereulide) Family (TC 2.B.119)

Transporter Classification Database family. Class 2: Electrochemical Potential-driven Transporters; subclass 2.B: Nonribosomally synthesized porters.

The Cereulide K+ Carrier (Cereulide) Family The cyclic depsipeptide cereulide is a natural potassium ionophore that is highly cytotoxic toward pancreatic β-cells, altering insulin secretion upon prolonged low-dose exposure. Mimicking the natural cereulide structure, García-Calvo et al. 2019 designed and synthesized analogous artificial cyclic depsipeptide 1. Lipid bilayer assays revealed that it has high K+/Na+ selectivity (SK+/SNa+ = 8 without FCCP, increased to 129 with FCCP), and transport activity enhanced by FCCP, while the other three cyclic peptides displaied lower selectivity but strong K+ transport efficiencies. To evaluate their impact on glucose-stimulated insulin secretion, the effects of these four cyclic peptides were examined in INS1E insulinoma cells (Yuan et al. 2024). The findings revealed that the negatively charged macrocycle compound consistently promoted insulin secretion from tumour islet β-cells, whereas the positively charged ones inhibit glucose-stimulated insulin release. It was hypothesized that these opposing regulatory effects on insulin secretion stem from different transport mechanisms. Acting as a selective potassium/proton antiporter with low transport activity, 1 readily achieved electroneutral transport. This diminished membrane depolarization, activated a mitochondrial function, stimulated ATP production, and facilitated insulin release. These results demonstrate the ability to manipulate the structure and transport mechanism of natural cereulide to develop novel artificial potassium ion carriers with pharmacological significance (García-Calvo et al. 2019). This and other K+ ionophores have been reviewed (Yuan et al. 2024).